Regulog: NagR - Bifidobacteriaceae
Species: Bifidobacteriaceae
Database: RegPrecise 3
Biological process: Lacto-N-biose utilization; Galacto-N-biose utilization
Effector: N-acetylglucosamine-6-phosphate
Regulator family: ROK
Regulator type: Transcription factor
Genomes: Bifidobacterium longum NCC2705 (11 genes); Bifidobacterium longum subsp. infantis ATCC 15697 (11 genes); Bifidobacterium bifidum NCIMB 41171 (10 genes); Bifidobacterium breve DSM 20213 (11 genes)
Most common sites: AATTGTTAGTATCATTAACAAAT, ATTTGTTAATGATACTAACAATT, ATTTGTTAAGATAGTTGTCAATA, AACTGTTATGAAACTTCACTAAT, AATTGTTAGCTAAGTTGACAATA, ATTAGTGAAGTTTCATAACAGTT

Regulated gene orthologs, most conserved first:
- nagB (Glucosamine-6-phosphate deaminase (EC 3.5.99.6)): 4 of 4 genomes (BL1343, Blon_0881, BbifN4_010100002384, BIFBRE_01706)
- nagA (N-acetylglucosamine-6-phosphate deacetylase (EC 3.5.1.25)): 4 of 4 genomes (BL1344, Blon_0882, BbifN4_010100002389, BIFBRE_01705)
- lnbA (Predicted galacto-N-biose-/lacto-N-biose ABC transporter, substrate-binding protein): 4 of 4 genomes (BL1638, Blon_2177, BbifN4_010100004949, BIFBRE_00332)
- lnbB (Predicted galacto-N-biose-/lacto-N-biose ABC transporter, permease component 1): 4 of 4 genomes (BL1639, Blon_2176, BbifN4_010100004944, BIFBRE_00333)
- lnbC (Predicted galacto-N-biose-/lacto-N-biose ABC transporter, permease component 2): 4 of 4 genomes (BL1640, Blon_2175, BbifN4_010100004939, BIFBRE_00334)
- nahK (N-acetylhexosamine 1-kinase (EC:2.7.1.162)): 4 of 4 genomes (BL1642, Blon_2173, BbifN4_010100004904, BIFBRE_00337)
- galT2 (UDP-glucose--hexose-1-phosphate uridylyltransferase (EC:2.7.7.12)): 4 of 4 genomes (BL1643, Blon_2172, BbifN4_010100004899, BIFBRE_00635)
- galE2 (UDP-glucose 4-epimerase (EC 5.1.3.2)): 4 of 4 genomes (BL1644, Blon_2171, BbifN4_010100004894, BIFBRE_00338)
- nagR (Transciptional regulator of lacto-N-biose and galacto-N-biose utilization, ROK family): 4 of 4 genomes (BL1342, Blon_0880, BbifN4_010100004909, BIFBRE_01707)
- lnpA (1,3-beta-galactosyl-N-acetylhexosamine phosphorylase (EC:2.4.1.211)): 3 of 4 genomes (BL1641, Blon_2174, BIFBRE_00335)
- nagK (Predicted N-acetyl-glucosamine kinase, ROK family (EC 2.7.1.59)): 3 of 4 genomes (BL1341, Blon_0879, BIFBRE_01708)
